A compound

## Properties
  Formula: C19H26O3
  Exact mass: 302.1882
  Mol weight: 302.41

## Reactions
  Androstenedione + [Reduced NADPH---hemoprotein reductase] + Oxygen <=> this compound + [Oxidized NADPH---hemoprotein reductase] + H2O (R01840, EC 1.14.14.14)
  this compound + [Reduced NADPH---hemoprotein reductase] + Oxygen <=> 19-Oxoandrost-4-ene-3,17-dione + [Oxidized NADPH---hemoprotein reductase] + 2 H2O (R04759, EC 1.14.14.14)

## Pathways
  Steroid hormone biosynthesis (map00140)
  Metabolic pathways (map01100)

## Modules
  C19/C18-Steroid hormone biosynthesis, pregnenolone => androstenedione => estrone (M00110)

## Classification
  Lipids > ST  Sterol lipids > ST02 Steroids > ST0202 C19 steroids (androgens) and derivatives

Name of this compound: 19-Hydroxyandrost-4-ene-3,17-dione
KEGG compound C05290
Also called: 19-Hydroxyandrostenedione

## Cross-references
  CAS: 510-64-5
  PubChem: 7675
  LIPIDMAPS: LMST02020067
  NIKKAJI: J117.011B
